EC 4.2.1.126: N-acetylmuramic acid 6-phosphate etherase (BRENDA)
Reaction: (R)-lactate + N-acetyl-D-glucosamine 6-phosphate = N-acetylmuramate 6-phosphate + H2O
Class: Lyases > Carbon-oxygen lyases > Hydro-lyases
Synonyms: etherase, MurNAc 6-phosphate etherase, MurNAc 6-phosphate etherase lyase, MurNAc 6-phosphate hydrolase, MurNAc etherase, MurNAc-6-P etherase, MurNAc-6-phosphate etherase, MurQ, MurQ hydrolase, N-acetylmuramic acid 6-phosphate hydrolase, N-acetylmuramic acid 6-phosphate lyase, N-acetylmuramic acid-phosphate etherase, YbbI
KEGG pathways: Amino sugar and nucleotide sugar metabolism
MetaCyc pathways: peptidoglycan recycling I

Protein:
- Bacillus subtilis, Bacillus subtilis 168, Escherichia coli, Anabaena sp., Anabaena sp. PCC 7120, Microcystis aeruginosa, Synechocystis sp. [Litzinger 2010, Hadi 2008, Jaeger 2008, Uehara 2005, Uehara 2006, Jiang 2010, Jaeger 2005]
- murQ (G8UQI0) (i.e. Bacteroides forsythus); Tannerella forsythia, Tannerella forsythia ATCC 43037 / JCM 10827 / FDC 338 [Ruscitto 2016]
- murQ (P44862) (gene MurQ-HI); Haemophilus influenzae, Haemophilus influenzae KW20 [Hadi 2013]

Reaction and mechanism:
- (R)-lactate + N-acetyl-D-glucosamine 6-phosphate = N-acetylmuramate 6-phosphate + H2O (the reaction of Haemophilus influenzae MurQ hydrolase proceeds in the reverse direction, reaction mechanism, overview. A ring opening of MurNAc 6P, likely enzyme-catalyzed, first serves to generate the C1 aldehyde and consequently acidifies the hydrogen at the C2 position. This hydrogen is deprotonated by an active site acid/base residue (B1) to generate a resonance-stabilized enolate anion. The enolate then undergoes a syn elimination of D-lactate, aided by a catalytic acid/base residue (B2), to generate a DELTA2,3-unsaturated (E)-alkene intermediate. In a sequence that mirrors the elimination of lactate, B2 first serves to deprotonate an incoming water molecule for addition at the C3 position of the alkene intermediate to generate the enolate anion. This enolate is then protonated at the C2 position by B1 to generate the open chain form of GlcNAc 6P. Ring closure then generates the two anomers of the pyranose form of N-acetyl-D-glucosamine 6-phosphate); Haemophilus influenzae [Hadi 2013]

Natural substrates and products:
- (R)-lactate + N-acetyl-D-glucosamine 6-phosphate <=> N-acetylmuramate 6-phosphate + H2O; Tannerella forsythia, Tannerella forsythia ATCC 43037 / JCM 10827 / FDC 338 [Ruscitto 2016]
- N-acetylmuramate 6-phosphate + H2O -> (R)-lactate + N-acetyl-D-glucosamine 6-phosphate; Haemophilus influenzae, Haemophilus influenzae KW20 [Hadi 2013]

Substrates and products:
- N-acetylmuramate is not a substrate nor are anhydro-N-acetylmuramate or muramic acid; Escherichia coli [Jaeger 2005]
- the etherase activity is assessed by utilizing N-acetylmuramate 6-phosphate as the substrate in a Morgan Elson reaction. This etherase-catalyzed reaction generates a chromogenic intermediate that can be detected by reacting with Ehrlich's reagent dimethylaminobenzaldehyde to yield a purple product. Also, radioactive assay with 32P-radiolabeled substrates N-acetyl-D-glucosamine 6-phosphate and N-acetylmuramate 6-phosphate; Tannerella forsythia, Tannerella forsythia ATCC 43037 / JCM 10827 / FDC 338 [Ruscitto 2016]
- 3-chloro-3-deoxy-N-acetylglucosamine 6-phosphate -> (2E)-2-(acetylamino)-2,3-dideoxy-6-O-phosphono-D-erythro-hex-2-enose + HCl (slow conversion, 2% activity compared to N-acetylmuramate 6-phosphate); Escherichia coli [Hadi 2008]
- N-acetylmuramate 6-phosphate + H2O -> (R)-lactate + N-acetyl-D-glucosamine 6-phosphate; Bacillus subtilis, Bacillus subtilis 168, Escherichia coli, Escherichia coli MG1655, Anabaena sp., Synechocystis sp., Microcystis aeruginosa, Anabaena sp. PCC 7120 [Litzinger 2010, Hadi 2008, Uehara 2005, Jiang 2010]
- N-acetylmuramate 6-phosphate + H2O -> (R)-lactate + N-acetyl-D-glucosamine 6-phosphate (the MurQ hydrolase catalyzes the cleavage of a nonlabile ether bond at the C3 position of N-acetylmuramate 6-phosphate); Haemophilus influenzae, Haemophilus influenzae KW20 [Hadi 2013]
- N-acetylmuramate 6-phosphate + H2O -> D-lactate + N-acetyl-D-glucosamine 6-phosphate; Escherichia coli [Uehara 2006, Jaeger 2005]
- N-acetylmuramate 6-phosphate + H2O -> N-acetyl-D-glucosamine 6-phosphate + D-lactate; Escherichia coli [Jaeger 2008]
- N-acetylmuramate 6-phosphate + H2O <=> (R)-lactate + N-acetyl-D-glucosamine 6-phosphate; Tannerella forsythia, Tannerella forsythia ATCC 43037 / JCM 10827 / FDC 338 [Ruscitto 2016]

Inhibitors (-):
- (2R)-2-[[(2R,3R,4R)-5-(acetylamino)-2,3,7-trihydroxy-1-(phosphonooxy)heptan-4-yl]oxy]propanoic acid (a N-acetylmuramate 6-phosphate open chain analogue, competitive inhibition); Haemophilus influenzae [Hadi 2013]
- (2R,3S,4R)-5-(acetylamino)-2,3,4,7-tetrahydroxyheptyl phosphate (a N-acetyl-D-glucosamine 6-phosphate open chain analogue, competitive inhibition); Haemophilus influenzae [Hadi 2013]
- EDTA (5 mM EDTA results in only weak inhibition (25% reduction in rate)); Escherichia coli [Hadi 2008]

Ki:
- 0.23 mM for (2R)-2-[[(2R,3R,4R)-5-(acetylamino)-2,3,7-trihydroxy-1-(phosphonooxy)heptan-4-yl]oxy]propanoic acid (pH 8.0, 30°C); Haemophilus influenzae [Hadi 2013]
- 1.1 mM for (2R,3S,4R)-5-(acetylamino)-2,3,4,7-tetrahydroxyheptyl phosphate (pH 8.0, 30°C); Haemophilus influenzae [Hadi 2013]

KM:
- 0.32 mM for N-acetylmuramate 6-phosphate (mutant enzyme E114Q, at 30°C in 60 mM Trien-HCl buffer (pH 8.0)); Escherichia coli [Hadi 2008]
- 0.83 mM for N-acetylmuramate 6-phosphate (mutant enzyme D115N, at 30°C in 60 mM Trien-HCl buffer (pH 8.0)); Escherichia coli [Hadi 2008]
- 1.2 mM for N-acetylmuramate 6-phosphate (wild type enzyme, at 30°C in 60 mM Trien-HCl buffer (pH 8.0)); Escherichia coli [Hadi 2008]

kcat:
- 0.0005 s-1 for N-acetylmuramate 6-phosphate (mutant enzyme E83A, at 30°C in 60 mM Trien-HCl buffer (pH 8.0)); Escherichia coli [Hadi 2008]
- 0.0028 s-1 for N-acetylmuramate 6-phosphate (mutant enzyme E114Q, at 30°C in 60 mM Trien-HCl buffer (pH 8.0)); Escherichia coli [Hadi 2008]
- 0.79 s-1 for N-acetylmuramate 6-phosphate (mutant enzyme D115N, at 30°C in 60 mM Trien-HCl buffer (pH 8.0)); Escherichia coli [Hadi 2008]
- 5.7 s-1 for N-acetylmuramate 6-phosphate (wild type enzyme, at 30°C in 60 mM Trien-HCl buffer (pH 8.0)); Escherichia coli [Hadi 2008]

kcat/KM:
- 0.0088 mM-1 s-1 for N-acetylmuramate 6-phosphate (mutant enzyme E114Q, at 30°C in 60 mM Trien-HCl buffer (pH 8.0)); Escherichia coli [Hadi 2008]
- 0.95 mM-1 s-1 for N-acetylmuramate 6-phosphate (mutant enzyme D115N, at 30°C in 60 mM Trien-HCl buffer (pH 8.0)); Escherichia coli [Hadi 2008]
- 4.8 mM-1 s-1 for N-acetylmuramate 6-phosphate (wild type enzyme, at 30°C in 60 mM Trien-HCl buffer (pH 8.0)); Escherichia coli [Hadi 2008]

Function:
- malfunction (a murQ deletion mutant cannot grow on N-acetylmuramic acid as the sole source of carbon); Escherichia coli [Jaeger 2005]
- metabolism (MurNAc utilization locus and MurNAc utilization pathway in Tannerella forsythia, overview. The three genes, Tanf_08375, Tanf_08380, and Tanf_08385 (murQ), encoding a MurNAc transporter, a putative sugar kinase, and a MurQ etherase, respectively, are transcriptionally linked. Enzymes MurT-MurK function as a PTS-independent MurNAc transporter); Tannerella forsythia [Ruscitto 2016]
- physiological function (MurQ etherase, together with anhydro-N-acetylmuramic acid kinase, is required by Escherichia coli in order to metabolize anhydro-N-acetylmuramic acid obtained either from the environment or from its own cell wall); Escherichia coli [Uehara 2006]
- physiological function (MurQ in cyanobacteria promotes low-light adaptation through reutilization of peptidoglycan degradation products); Anabaena sp., Synechocystis sp., Microcystis aeruginosa [Jiang 2010]
- physiological function (MurQ is required for growth on N-acetylmuramic acid); Escherichia coli [Jaeger 2005]
- physiological function (recycling of the cell wall-derived anhydroMurNAc depends on MurQ along with a bifunctional glycosidase/kinase (AnmK). MurQ, is essential for growth on N-acetylmuramate as the sole source of carbon and energy); Escherichia coli [Jaeger 2008]
- physiological function (the enzyme is involved in recycling of the anhydro-N-acetylmuramic acid derived from cell wall murein); Escherichia coli [Uehara 2005]
- physiological function (the enzyme is involved in the metabolic conversion of MurNAc-6-phosphate to GlcNAc-6-phosphate); Tannerella forsythia [Ruscitto 2016]

Localisation:
- cytoplasm; Bacillus subtilis, Escherichia coli [Litzinger 2010, Jaeger 2008, Uehara 2005, Uehara 2006]

Variants:
- D115N (the mutant exhibits a 7fold reduction in the value of kcat); Escherichia coli [Hadi 2008]
- E114Q (the mutant shows a dramatic reduction in the value of kcat (2000fold) and a modest decrease in the value of KM (4fold)); Escherichia coli [Hadi 2008]
- E83A (the mutant is essentially inactive, the mutant shows a very low, but measurable, level of activity with a kcat value that wis 10000fold lower than that of the wild type enzyme); Escherichia coli [Hadi 2008]

Subunits:
- homodimer; Escherichia coli [Jaeger 2008]

pH optimum:
- 7.2-7.6 (assay at); Tannerella forsythia [Ruscitto 2016]
- 8 (assay at); Haemophilus influenzae [Hadi 2013]

Temperature optimum:
- 30 °C (assay at); Haemophilus influenzae [Hadi 2013]
- 37-45 °C (assay at); Tannerella forsythia [Ruscitto 2016]

Storage:
- -20°C, imidazole buffer (pH 8.0) by adding 20% glycerol and 1 mM dithiothreitol, at least several weeks, activity is retained; Escherichia coli [Jaeger 2005]
- 4°C, purified etherase is only active for a few days; Escherichia coli [Jaeger 2005]
- temperature, storage medium, duration, loss of activity; Escherichia coli [Jaeger 2005]

Crystal structure:
- purified recombinant enzyme as apoenzyme and in complex with inhibitor (2R)-2-[[(2R,3R,4R)-5-(acetylamino)-2,3,7-trihydroxy-1-(phosphonooxy)heptan-4-yl]oxy]propanoic acid, sitting drop vapor diffusion method, mixing of 8 mg/mL protein in 200 mM NaCl, 50 mM HEPES, and 5% glycerol with 0.2 M NaCl, 0.1 M Bis-Tris-HCl, pH 5.5, and 25% w/v PEG 3350 or with 0.17 M ammonium sulfate, 25.5% w/v PEG 4000, and 15% v/v glycerol, the former gives better results, soaking of crystals in solution containing the inhibitor, 25°C, X-ray diffraction structure determinnation and analysis at 2.6 A and 2.4 A resolution, respectively, molecular replacement using PDB entry 1NRI as the template; Haemophilus influenzae [Hadi 2013]

Cloning:
- expressed in Escherichia coli BL21(DE3) cells; Escherichia coli [Hadi 2008]
- gene murQ, DNA and amino acid sequence determination and analysis, genetic organization of the MurNAc utilization locus, the three genes, Tanf_08375, Tanf_08380, and Tanf_08385 (murQ), encoding a MurNAc transporter, a putative sugar kinase, and a MurQ etherase, respectively, are transcriptionally linked. Complementation with the Tanf_08375 and Tanf_08380 genes together in trans, but not individually, rescues the inability of an Escherichia coli mutant deficient in the phosphotransferase (PTS) system-dependent MurNAc transporter MurP as well as that of a double mutant deficient in MurP and components of the PTS system to grow on MurNAc. In addition, complementation with this two-gene construct in Escherichia coli causes depletion of MurNAc in the medium. Recombinant expression of His6-tagged enzyme in Escherichia coli strain BL21(DE3); Tannerella forsythia [Ruscitto 2016]
- gene MurQ-HI, functional expression of N-terminally His6-tagged enzyme in Escherichia coli; Haemophilus influenzae [Hadi 2013]
- MurQ-His fusion protein is expressed in Escherichia coli BL21 cells; Escherichia coli [Jaeger 2005]

Purification:
- HiTrap chelating HP column chromatography, gel filtration; Escherichia coli [Jaeger 2005]
- Ni2+-chelating Sepharose column chromatography, gel filtration; Escherichia coli [Hadi 2008]
- recombinant His6-tagged enzyme from Escherichia coli strain BL21(DE3) by nickel affinity chromatography and dialysis; Tannerella forsythia [Ruscitto 2016]
- recombinant N-terminally His6-tagged enzyme from Escherichia coli by nickel affinity chromatography; Haemophilus influenzae [Hadi 2013]

Names used:
- etherase; Escherichia coli [Uehara 2005]
- MurNAc 6-phosphate etherase; Escherichia coli [Hadi 2008]
- MurNAc 6-phosphate etherase lyase; Escherichia coli [Hadi 2008]
- MurNAc 6-phosphate hydrolase; Escherichia coli [Hadi 2008]
- MurNAc etherase; Escherichia coli [Jaeger 2008, Jaeger 2005]
- MurNAc-6-P etherase; Escherichia coli, Anabaena sp., Synechocystis sp., Microcystis aeruginosa [Uehara 2006, Jiang 2010]
- MurNAc-6-phosphate etherase; Bacillus subtilis [Litzinger 2010]
- MurQ; Bacillus subtilis, Escherichia coli, Anabaena sp., Synechocystis sp., Microcystis aeruginosa, Haemophilus influenzae, Tannerella forsythia [Litzinger 2010, Hadi 2008, Uehara 2006, Jiang 2010, Jaeger 2005, Hadi 2013, Ruscitto 2016]
- MurQ etherase; Tannerella forsythia [Ruscitto 2016]
- MurQ hydrolase; Haemophilus influenzae [Hadi 2013]
- N-acetylmuramic acid 6-phosphate hydrolase; Escherichia coli [Hadi 2008]
- N-acetylmuramic acid 6-phosphate lyase; Escherichia coli [Jaeger 2008]
- N-acetylmuramic acid-phosphate etherase; Escherichia coli [Uehara 2006]
- Tanf_08385; Tannerella forsythia [Ruscitto 2016]
- TfMurQ; Tannerella forsythia [Ruscitto 2016]
- YbbI; Bacillus subtilis [Litzinger 2010]

References:
[Litzinger 2010] Litzinger, S.; Duckworth, A.; Nitzsche, K.; Risinger, C.; Wittmann, V.; Mayer, C. Muropeptide rescue in Bacillus subtilis involves sequential hydrolysis by beta-N-acetylglucosaminidase and N-acetylmuramyl-L-alanine amidase (2010), J. Bacteriol., 192, 3132-3143.
[Hadi 2008] Hadi, T.; Dahl, U.; Mayer, C.; Tanner, M.E. Mechanistic studies on N-acetylmuramic acid 6-phosphate hydrolase (MurQ): an etherase involved in peptidoglycan recycling (2008), Biochemistry, 47, 11547-11558.
[Jaeger 2008] Jaeger, T.; Mayer, C. N-acetylmuramic acid 6-phosphate lyases (MurNAc etherases): role in cell wall metabolism, distribution, structure, and mechanism (2008), Cell. Mol. Life Sci., 65, 928-939.
[Uehara 2005] Uehara, T.; Suefuji, K.; Valbuena, N.; Meehan, B.; Donegan, M.; Park, J.T. Recycling of the anhydro-N-acetylmuramic acid derived from cell wall murein involves a two-step conversion to N-acetylglucosamine-phosphate (2005), J. Bacteriol., 187, 3643-3649.
[Uehara 2006] Uehara, T.; Suefuji, K.; Jaeger, T.; Mayer, C.; Park, J.T. MurQ etherase is required by Escherichia coli in order to metabolize anhydro-N-acetylmuramic acid obtained either from the environment or from its own cell wall (2006), J. Bacteriol., 188, 1660-1662.
[Jiang 2010] Jiang, H.; Kong, R.; Xu, X. The N-acetylmuramic acid 6-phosphate etherase gene promotes growth and cell differentiation of cyanobacteria under light-limiting conditions (2010), J. Bacteriol., 192, 2239-2245.
[Jaeger 2005] Jaeger, T.; Arsic, M.; Mayer, C. Scission of the lactyl ether bond of N-acetylmuramic acid by Escherichia coli etherase (2005), J. Biol. Chem., 280, 30100-30106.
[Hadi 2013] Hadi, T.; Hazra, S.; Tanner, M.E.; Blanchard, J.S. Structure of MurNAc 6-phosphate hydrolase (MurQ) from Haemophilus influenzae with a bound inhibitor (2013), Biochemistry, 52, 9358-9366.
[Ruscitto 2016] Ruscitto, A.; Hottmann, I.; Stafford, G.P.; Schaeffer, C.; Mayer, C.; Sharma, A. Identification of a novel N-acetylmuramic acid transporter in Tannerella forsythia (2016), J. Bacteriol., 198, 3119-3125 .